taurine degradation IV (MetaCyc pathway; reactions matched in BKMS-react)

- taurine dioxygenase (EC 1.14.11.17) [Escherichia coli K-12 tauD]: taurine + 2-oxoglutarate + O2 = sulfite + aminoacetaldehyde + succinate + CO2
   note: natural substrates
   ids: KEGG R05320; MetaCyc RXN0-299; SABIO-RK 4928; BRENDA BR29133
Gene names in square brackets are Swiss-Prot proteins with that EC number.